Gbp9 (MGI:MGI:3605620)
Organism: Mus musculus
Type: Gene Ontology causal activity model

Annotated activities:
- Gbp9 acts causally upstream of or within adhesion of symbiont to host [PMID 18025219]
- Gbp9 acts causally upstream of or within cellular response to type II interferon [PMID 18025219]
- Gbp9 acts causally upstream of or within defense response to protozoan [PMID 18025219]
- Gbp9 acts causally upstream of or within defense response to Gram-positive bacterium [PMID 18025219]
Other statements:
- Gbp9 (located in cytoplasmic vesicle) [PMID 18025219]
- Gbp9 (located in symbiont-containing vacuole membrane) [PMID 18025219]